EC 3.1.3.6: 3'-nucleotidase (BRENDA) (part 2 of 2)

Post-translational modification:
- glycoprotein (a single N-linked glycosylation at Asn293, MW of the N-linked glycan is 1000-2000 Da, glycosylation is not required for the enzymatic function); Leishmania donovani [Debrabant 2000]
- lipoprotein; Shewanella oneidensis [Pinchuk 2008]
- side-chain modification (glycoprotein); Pisum sativum, Hordeum vulgare, Leishmania donovani, Penicillium sp. [Naseem 1987, Brown P.H.; Ho 1986, Campbell 1991, Kazama 1990]

Subunits:
- x * 30200 + x * 24000, SDS-PAGE; Pisum sativum [Naseem 1987]
- x * 32000, nuclease PA3, SDS-PAGE; Penicillium sp. [Kazama 1990]
- x * 33000, nuclease PA2, SDS-PAGE; Penicillium sp. [Kazama 1990]
- x * 34200, SDS-PAGE; Solanum tuberosum [Nguyen 1987]
- x * 35000, nuclease PA1, SDS-PAGE; Penicillium sp. [Kazama 1990]
- x * 36000, SDS-PAGE; Hordeum vulgare [Brown P.H.; Ho 1986]
- x * 38000, SDS-PAGE; Tricholoma matsutake [Hatakeyama 2010]
- x * 40000, SDS-PAGE; Leishmania mexicana, Leishmania amazonensis, Crithidia sp. [Debrabant 2001, Freitas-Mesquita 2017]
- x * 41670, calculation from nucleotide sequence; Leishmania mexicana [BRENDA reference 651547]
- x * 43000, SDS-PAGE; Leishmania donovani, Crithidia luciliae, Leishmania tropica [Debrabant 1995, Neubert 1990, Debrabant 2001]
- x * 43000, strain 1S-CL2D and strain WR657, SDS-PAGE; Leishmania donovani [Debrabant 2001]
- x * 43000, strain WR662, strain LV39/CC.1 and strain Friedlin, SDS-PAGE; Leishmania major [Debrabant 2001]
- x * 43000, strain, SDS-PAGE; Leishmania infantum [Debrabant 2001]
- x * 52159, calculation from amino acid sequence, this protein is translated directly into an active 43000 Da protein; Leishmania donovani [Debrabant 1995]
- x * 69000, fusion protein with glutathione S-transferase, SDS-PAGE; Escherichia coli [Lopez-Villamizar 2016]
- monomer (in solution); Escherichia coli [Proudfoot 2004]
- oligomer (at least four identical subunits in solution); Escherichia coli [Proudfoot 2004]

Molecular weight:
- 147000 Da (gel filtration); Flammulina velutipes [Kurosawa 1985]
- 24000 Da (x * 30200 + x * 24000, SDS-PAGE); Pisum sativum [Naseem 1987]
- 30200 Da (x * 30200 + x * 24000, SDS-PAGE); Pisum sativum [Naseem 1987]
- 32000 Da (x * 32000, nuclease PA3, SDS-PAGE); Penicillium sp. [Kazama 1990]
- 33000 Da (gel filtration); Solanum tuberosum [Nomura 1971]
- 33000 Da (x * 33000, nuclease PA2, SDS-PAGE); Penicillium sp. [Kazama 1990]
- 34200 Da (x * 34200, SDS-PAGE); Solanum tuberosum [Nguyen 1987]
- 35000 Da (x * 35000, nuclease PA1, SDS-PAGE); Penicillium sp. [Kazama 1990]
- 36000 Da (x * 36000, SDS-PAGE); Hordeum vulgare [Brown P.H.; Ho 1986]
- 38000 Da (gel filtration); Tricholoma matsutake [Hatakeyama 2010]
- 40000 Da (x * 40000, SDS-PAGE); Leishmania mexicana [Debrabant 2001]
- 41670 Da (x * 41670, calculation from nucleotide sequence); Leishmania mexicana [BRENDA reference 651547]
- 43000 Da (x * 43000, SDS-PAGE); Leishmania donovani, Crithidia luciliae, Leishmania tropica [Debrabant 1995, Neubert 1990, Debrabant 2001]
- 43000 Da (x * 43000, strain 1S-CL2D and strain WR657, SDS-PAGE); Leishmania donovani [Debrabant 2001]
- 43000 Da (x * 43000, strain WR662, strain LV39/CC.1 and strain Friedlin, SDS-PAGE); Leishmania major [Debrabant 2001]
- 43000 Da (x * 43000, strain, SDS-PAGE); Leishmania infantum [Debrabant 2001]
- 52159 Da (x * 52159, calculation from amino acid sequence, this protein is translated directly into an active 43000 Da protein); Leishmania donovani [Debrabant 1995]

pH optimum:
- 5.5-7.5; Leishmania donovani [Gbenle 1992]
- 6 (substrates 3'-GMP, 3'-CMP); Camellia sinensis [Imagawa 1982]
- 6.5; Solanum tuberosum [Nguyen 1987]
- 6.5 (substrates 3'-CMP and 3'-UMP); Penicillium sp. [Kazama 1990]
- 6.5 (substrates 3'-UMP, 3'-AMP); Camellia sinensis [Imagawa 1982]
- 6.5-7; Flammulina velutipes [Kurosawa 1985]
- 7; Daucus carota, Escherichia coli [Hinderer 1986, Proudfoot 2004]
- 7 (assay at); Leishmania chagasi [Vieira 2011]
- 7 (substrate 3'-AMP); Penicillium sp. [Kazama 1990]
- 7.4 (assay at); Leishmania amazonensis [Paletta-Silva 2011]
- 7.5 (activity of the inside of the plasma membrane); Leishmania donovani [Gbenle 1993]
- 7.8; Lolium multiflorum [Hecht 1975]
- 8; Solanum tuberosum, Crithidia luciliae, Tricholoma matsutake [Nomura 1971, Neubert 1990, Hatakeyama 2010]
- 8 (substrate 3'-GMP); Penicillium sp. [Kazama 1990]
- 8.5 (the presence of dithiothreitol shifts the optimum to pH 6.0); Leishmania donovani [Campbell 1991]

pH range:
- 5-9 (activity range, profile, overview); Tricholoma matsutake [Hatakeyama 2010]

Temperature optimum:
- 25 °C (assay at); Leishmania amazonensis [Paletta-Silva 2011]
- 30 °C (assay at); Leishmania chagasi [Vieira 2011]
- 50 °C; Tricholoma matsutake [Hatakeyama 2010]
- 60 °C; Pisum sativum [Naseem 1987]
- 60-70 °C (nuclease B with 3'-nucleotidase activity); Camellia sinensis [Imagawa 1982]
- 70 °C (nuclease A with 3'-nucleotidase activity); Camellia sinensis [Imagawa 1982]
- 70-75 °C; Solanum tuberosum [Nguyen 1987]

Temperature range:
- 20-70 °C (activity range, profile, overview); Tricholoma matsutake [Hatakeyama 2010]

pH stability:
- 4.5-7 (24 h at 4°C stable); Flammulina velutipes [Kurosawa 1985]
- 5-6 (purified enzyme, 20 min, 30°C, stable, 50% of maximal activity at pH 4.5 and pH 6.5, inactive below pH 4.0 and above pH 7.0, profile, overview); Tricholoma matsutake [Hatakeyama 2010]
- 5-7 (Zn2+ protects against inactivation at pH 5.0); Crithidia luciliae [Neubert 1990]
- 6-8 (nuclease A and nuclease B, both with 3'-nucleotidase activity); Camellia sinensis [Imagawa 1982]
- 7-9; Solanum tuberosum [Nomura 1971]

Thermal stability:
- 10-60 °C (purified enzyme, 20 min, stable, sharp drop in activity above 60°C, profile, overview); Tricholoma matsutake [Hatakeyama 2010]
- 50 °C (20 min, 50% inactivation); Flammulina velutipes [Kurosawa 1985]
- 60 °C (stable below); Camellia sinensis [Imagawa 1982]
- 70 °C (20 min, complete inactivation); Flammulina velutipes [Kurosawa 1985]
- 70 °C (90 min, 90% inactivation); Pisum sativum [Naseem 1987]
- 80 °C (15 min, 80% inactivation); Camellia sinensis [Imagawa 1982]
- 83 °C (30 min, pH, 7.5 60% inactivation); Solanum tuberosum [Nomura 1971]

Stability:
- 0.1 M NaCl, purified enzyme, 58% reduced activity after 30 min at 37°C; Tricholoma matsutake [Hatakeyama 2010]
- dilution causes loss of activity; Leishmania donovani [Gbenle 1992]
- stable; Escherichia coli [Proudfoot 2004]

Storage:
- -20°C, 0.01 M Tris-HCl buffer, pH 7.5, 0.3 M NaCl; Solanum tuberosum [Nomura 1971]
- -70°C; Daucus carota [Hinderer 1986]
- 0°C, purified enzyme stable; Leishmania donovani [Gbenle 1992]
- 4°C, 0.04 M sodium acetate buffer, pH 5.5, 4 months stable; Camellia sinensis [Imagawa 1982]
- 4°C, 5% glycerol, 0.5 M NaCl, pH 7.5, no loss in activity after several months; Escherichia coli [Proudfoot 2004]

Cloning:
- expressed in Escherichia coli BL21 and JM109 cells; Escherichia coli [Lopez-Villamizar 2016]

Purification:
- copurificaction with nuclease; Solanum tuberosum [Nomura 1971]
- copurification with nuclease; Pisum sativum [Naseem 1987]
- glutathione-Sepharose column chromatography, Q-Sepharose column chromatography and Sephadex G-100 gel filtration; Escherichia coli [Lopez-Villamizar 2016]
- native enzyme from fruit bodies by ammonium sulfate fractionation, and further 12fold by anion exchange and cation exchange chromatography, hydroxyapatite chromatography, and gel filtration to homogeneity; Tricholoma matsutake [Hatakeyama 2010]
- nuclease A and nuclease B, both with 3'-nucleotidase activity; Camellia sinensis [Imagawa 1982]
- nuclease PA1, nuclease PA2, nuclease PA3; Penicillium sp. [Kazama 1990]
- Sephadex G-25 gel filtration; Catharanthus roseus [Yin 2007]

Application:
- medicine (enzyme displays higher activity in parasites cultured in low phosphate medium. Both promastigotes grown in low or high phosphate medium are capable of inducing the release of neutrophil extracellular traps from human neutrophils in a dose- and time-dependent manner. Parasites grown in low phosphate have 2.4 times higher survival rate than high phosphate promastigotes. Neutrophil extracellular traps disruption is prevented by the treatment of the parasites with inhibitor ammonium tetrathiomolybdate. Inhibition of the enzyme by 3'-AMP, 5'-GMP, or ammonium tetrathiomolybdate decreases promastigote survival upon interaction with neutrophils); Leishmania infantum [Guimaraes-Costa 2014]
- medicine (leishmanial 3'-nucleotidase could become a target for chemotherapeutic attack because an enzyme with similar properties has not been detected in mammalian tissues); Crithidia luciliae, Leishmania donovani [Neubert 1990, Campbell 1991]

Names used:
- 3'-N'ase; Leishmania donovani [Campbell 1991]
- 3'-NT; Leishmania amazonensis, Escherichia coli [Freitas-Mesquita 2016, Lopez-Villamizar 2016]
- 3'-NT/Nu; Leishmania donovani, Leishmania amazonensis [Debrabant 1995, Freitas-Mesquita 2016]
- 3'-nucleotidase/nuclease; Leishmania mexicana, Leishmania amazonensis, Crithidia sp. [BRENDA reference 651547, Freitas-Mesquita 2017]
- 3'NT/NU; Leishmania major, Leishmania amazonensis, Crithidia sp. [Lakhal-Naouar 2008, Paletta-Silva 2011, Freitas-Mesquita 2017]
- 3'nucleotidase/nuclease; Leishmania major [Lakhal-Naouar 2008]
- CpdB (bifunctional 2',3' cyclic nucleotide 2' phosphodiesterase/3' nucleotidase); Shewanella oneidensis [Pinchuk 2008]
- CpdB (the protein has 3 '-nucleotidase and 2 ',3 '-cyclic-mononucleotide phosphodiesterase activities); Escherichia coli [Lopez-Villamizar 2016]
- ecto 3'-nucleotidase; Leishmania amazonensis [Peres-Sampaio 2008]
- ecto-3'-nucleotidase; Leishmania chagasi, Leishmania amazonensis [Vieira 2011, Paletta-Silva 2011, Freitas-Mesquita 2016]
- ecto-3'-nucleotidase/nuclease; Leishmania amazonensis [Paletta-Silva 2011, Freitas-Mesquita 2016]
- La3'-nucleotidase; Leishmania amazonensis [Paletta-Silva 2011]
- Ld3'NT/NU; Leishmania donovani [Debrabant 2000]
- SO3565; Shewanella oneidensis [Pinchuk 2008]

Organism:
- ATTC 11745; Crithidia fasciculata [Gottlieb 1985]
- mung bean; Vigna radiata [Uchida 1996]

References:
[Naseem 1987] Naseem, I.; Hadi, S.M. Single-strand-specific nuclease of pea seeds: glycoprotein nature and associated nucleotidase activity (1987), Arch. Biochem. Biophys., 255, 437-445.
[Nguyen 1987] Nguyen, T.T.; Palcic, M.M.; Hadziyev, D. High-performance liquid chromatographic assay of potato tuber 3'-nucleotidase (1987), J. Chromatogr., 391, 257-265.
[Brown P.H.; Ho 1986] Brown P.H.; Ho, T.D. Barley aleurone layers secrete a nuclease in response to gibberellic acid. Purification and partial characterization of the associated ribonuclease, deoxyribonuclease and 3'-nucleotidase activities (1986), Plant Physiol., 82, 801-806.
[Hinderer 1986] Hinderer, W.; Seitz, H.U. In vitro inhibition of carrot chalcone synthase by 3'-nucleotidase: the role of the 3-phosphate group of malonyl-coenzyme A in flavonoid biosynthesis (1986), Arch. Biochem. Biophys., 246, 217-224.
[Kurosawa 1985] Kurosawa, S.; Katoh, K.; Yokomichi, H. Separation and characterization of alkaline nuclease in the fruit body of Flammulina velutipes (1985), Agric. Biol. Chem., 49, 2181-2183.
[Gottlieb 1985] Gottlieb, M. Enzyme regulation in a trypanosomatid: effect of purine starvation on levels of 3-nucleotidase activity (1985), Science, 227, 72-74.
[Imagawa 1982] Imagawa, H.; Toryu, H.; Ozawa, T.; Takino, Y. Purification and characterization of nucleases from tea leaves (1982), Agric. Biol. Chem., 46, 1261-1269.
[Hecht 1975] Hecht, S.M.; Hawrelak, S.D. Hydrolysis of ribonucleoside 3-diphosphates by rye grass 3'-nucleotidase (1975), Biochemistry, 14, 974-980.
[Nomura 1971] Nomura, A.; Suno, M.; Mizuno, Y. Studies on 3'-nucleotidase-nuclease from potato tubers. I. Purification and some properties of the enzyme (1971), J. Biochem., 70, 993-1001.
[Debrabant 1995] Debrabant, A.; Gottlieb, M.; Dwyer, D.M. Isoaltion and chacterization of the gene encoding the surface membrane 3'-nucleotidase/nuclease of Leishmania donovani (1995), Mol. Biochem. Parasitol., 71, 51-63.
[Gbenle 1992] Gbenle, G.O.; Dwyer, D.M. Purification and properties of 3'-nucleotidase of Leishmania donovani (1992), Biochem. J., 285, 41-46.
[Neubert 1990] Neubert, T.A.; Gottlieb, M. An inducible 3'-nucleotidase/nuclease from the trypanosomatid Crithidia luciliae. Purification and characterization (1990), J. Biol. Chem., 265, 7236-7242.
[Gbenle 1993] Gbenle, G.O. Characterization of a filtrable 3'-nucleotidase of Leishmania donovani (1993), Biochim. Biophys. Acta, 1203, 162-167.
[Uchida 1996] Uchida, H.; Wu, Y.D.; Sonoda, S.; Fukushima, S.; Fukuda, J.; Takahashi, I.; Maeda, S.; Nomura, A. Substrate properties of adenosine- and uridine-3'-phenylphosphonates for 3'-nucleotidase/nucleases (1996), Nucleosides Nucleotides, 15, 649-654.
[Campbell 1991] Campbell, T.A.; Zlotnick, G.W.; Neubert, T.A.; Sacci, J.B.; Gottlieb, M. Purification and characterization of 3'-nucleotidase/nuclease from promastigotes of Leishmania donovani (1991), Mol. Biochem. Parasitol., 47, 109-117.
[Kazama 1990] Kazama, H.; Tabat, N.; Ohgi, K.; Irie, M. Purification and chacterization of a nuclease (3'-nucleotidase) from Penicillium sp. (1990), Chem. Pharm. Bull., 38, 3081-3085.
[BRENDA reference 651547] BRENDA reference 651547 
[Debrabant 2000] Debrabant, A.; Ghedin, E.; Dwyer, D.M. Dissection of the functional domains of the Leishmania surface membrane 3'-nucleotidase/nuclease, a unique member of the class I nuclease family (2000), J. Biol. Chem., 275, 16366-16372.
[Debrabant 2001] Debrabant, A.; Bastien, P.; Dwyer, D.M. A unique surface membrane anchored purine-salvage enzyme is conserved among a group of primitive eukaryotic human pathogens (2001), Mol. Cell. Biochem., 220, 109-116.
[Proudfoot 2004] Proudfoot, M.; Kuznetsova, E.; Brown, G.; Rao, N.N.; Kitagawa, M.; Mori, H.; Savchenko, A.; Yakunin, A.F. General Enzymatic Screens Identify Three New Nucleotidases in Escherichia coli. Biochemical Characterization of SurE, YfbR, and Yjjg (2004), J. Biol. Chem., 279, 54687-54694.
[Yin 2007] Yin, Y.; Shimano, F.; Ashihara, H. Involvement of rapid nucleotide synthesis in recovery from phosphate starvation of Catharanthus roseus cells (2007), J. Exp. Bot., 58, 1025-1033.
[Pinchuk 2008] Pinchuk, G.E.; Ammons, C.; Culley, D.E.; Li, S.W.; McLean, J.S.; Romine, M.F.; Nealson, K.H.; Fredrickson, J.K.; Beliaev, A.S. Utilization of DNA as a sole source of phosphorus, carbon, and energy by Shewanella spp.: ecological and physiological implications for dissimilatory metal reduction (2008), Appl. Environ. Microbiol., 74, 1198-1208.
[Lakhal-Naouar 2008] Lakhal-Naouar, I.; Ben Achour-Chenik, Y.; Boublik, Y.; Meddeb, M.; Aamouri, A.; Fattoum, A.; Louzir, H.; Chenik, M. Identification and characterization of a new Leishmania major specific 3'nucleotidase/nuclease protein (2008), Biochem. Biophys. Res. Commun., 375, 54-58.
[Peres-Sampaio 2008] Peres-Sampaio, C.E.; de Almeida-Amaral, E.E.; Giarola, N.L.; Meyer-Fernandes, J.R. Leishmania amazonensis: effects of heat shock on ecto-ATPase activity (2008), Exp. Parasitol., 119, 135-143.
[Hatakeyama 2010] Hatakeyama, T.; Mizuno, K.; Kurosawa, S. Purification and properties of a nuclease from the fruit body of Tricholoma matsutake (2010), Biosci. Biotechnol. Biochem., 74, 206-208.
[Vieira 2011] Vieira, D.P.; Paletta-Silva, R.; Saraiva, E.M.; Lopes, A.H.; Meyer-Fernandes, J.R. Leishmania chagasi: an ecto-3'-nucleotidase activity modulated by inorganic phosphate and its possible involvement in parasite-macrophage interaction (2011), Exp. Parasitol., 127, 702-707.
[Paletta-Silva 2011] Paletta-Silva, R.; Vieira, D.P.; Vieira-Bernardo, R.; Majerowicz, D.; Gondim, K.C.; Vannier-Santos, M.A.; Lopes, A.H.; Meyer-Fernandes, J.R. Leishmania amazonensis: Characterization of an ecto-3'-nucleotidase activity and its possible role in virulence (2011), Exp. Parasitol., 129, 277-283.
[Guimaraes-Costa 2014] Guimaraes-Costa, A.B.; DeSouza-Vieira, T.S.; Paletta-Silva, R.; Freitas-Mesquita, A.L.; Meyer-Fernandes, J.R.; Saraiva, E.M. 3-nucleotidase/nuclease activity allows Leishmania parasites to escape killing by neutrophil extracellular traps (2014), Infect. Immun., 82, 1732-1740.
[Freitas-Mesquita 2016] Freitas-Mesquita, A.L.; Gomes, M.T.; Vieira, D.P.; Paes-Vieira, L.; Nascimento, M.T.; Lopes, A.H.; Meyer-Fernandes, J.R. Inhibitory effects promoted by 5'-nucleotides on the ecto-3'-nucleotidase activity of Leishmania amazonensis (2016), Exp. Parasitol., 169, 111-118 .
[Freitas-Mesquita 2017] Freitas-Mesquita, A.L.; Meyer-Fernandes, J.R. 3'nucleotidase/nuclease in protozoan parasites Molecular and biochemical properties and physiological roles (2017), Exp. Parasitol., 179, 1-6 .
[Lopez-Villamizar 2016] Lopez-Villamizar, I.; Cabezas, A.; Pinto, R.; Canales, J.; Ribeiro, J.; Cameselle, J.; Costas, M. The characterization of Escherichia coli CpdB as a recombinant protein reveals that, besides having the expected 3'-nucleotidase and 2,3-cyclic mononucleotide phosphodiesterase activities, it is also active as cyclic dinucleotide phosphodiesterase (2016), PLoS ONE, 11, e0148508 .